Ivabradine
Homo sapiens, Comparative Toxicogenomics Database, MeSH D000077550

Ivabradine results in decreased activity of protein:
- KCNH2 (PMID 28551711)
